SH3BP5L (Homo sapiens): relations recorded in Comparative Toxicogenomics Database
Pathway Commons computed the links between genes from records about chemicals. Many just mean that two genes share a chemical or a treatment in the cited papers.

SH3BP5L is affected by 17beta-estradiol [PMID 22574217]; 2-methylcholine [PMID 21179406]; 2-palmitoylglycerol [PMID 37199045]; Aflatoxin B2 alpha [PMID 30157460]; CGP 52608 [PMID 28238834]; FR900359 [PMID 37730182]; all-trans-retinoic acid [PMID 23724009]; aristolochic acid A [PMID 33212167]; copper(II) sulfate [PMID 19549813]; coumarin [PMID 35688186]; iron dichloride [PMID 35984750]; leflunomide [PMID 28988120]; ozone [PMID 35430440]; urethane [PMID 28818685].
SH3BP5L is in a complex with RORA.